# AIRE
Organism: Homo sapiens

Complexes listed under this subunit:
- AIRE homodimer complex: AIRE [CORUM; PMID 10748110]